Kinase or kinase group: Lyn (Lyn proto-oncogene, Src family tyrosine kinase)
Species: Mus musculus
Database: Phospho.ELM

Substrates and sites (6):
- Trpv4 (transient receptor potential cation channel, subfamily V, member 4): Y253 HIAIERRCKHYVELLVAQGAD; PMID 12538589
- Lyn (Lyn proto-oncogene, Src family tyrosine kinase): Y397 GLARVIEDNEYTAREGAKFPI; PMID 10415030
- Syk (spleen tyrosine kinase): Y130 EDLKENLIREYVKQTWNLQGQ; Y317 RPESTVSFNPYEPTGGPWGPD; Y342 REALPMDTEVYESPYADPEEI; Y346 PMDTEVYESPYADPEEIRPKE; PMID 9820500
- Pag1 (phosphoprotein associated with glycosphingolipid microdomains 1): Y386 RRPSEEPEPDYEAIQTLNRED; Y414 NGHHVPKESDYESIGDLQQCR; PMID 16920712
- Prkcd (protein kinase C, delta): Y52 KTLVQKKPTMYPEWKTTFDAH; Y155 RGAIKQAKIHYIKNHEFIATF; Y565 FESIRVDTPHYPRWITKESKD; PMID 7575560
- Lpxn (leupaxin): Y72 YATNIQEPNVYSEVQEPKESV; PMID 17640867
